A mathematical model


Rules and equations
- d(F6P)/dt = V_hk - (V_pfk - V_pfk2)
- d(F26P)/dt = V_pfk2
- d(GAP)/dt = 2 * V_pfk - V_pk
- d(PYR)/dt = V_pk - (V_op + V_ldh)
- d(LAC)/dt = 2.25 * V_ldh + V_lac
- d(ATP)/dt = (2 * V_pk + 15 * V_op + V_ck - (V_hk + V_pfk + V_pfk2 + V_ATPase)) * (1 - dAMP_dATP)^(-1)
- d(PCr)/dt = -V_ck
- V_hk = Vmax_hk * ATP / (ATP + Km_ATP_hk) * (1 + (F6P / KI_F6P)^4)^(-1)
- V_op = Vmax_op * PYR / (PYR + Km_PYR_op) * ADP / (ADP + Km_ADP_op) * 1 / (1 + 0.1 * ATP / ADP)
- V_ldh = kf_ldh * PYR - kr_ldh * LAC
- V_ck = kf_ck * PCr * ADP - kr_ck * Cr * ATP
- Cr = PCrtot - PCr
- ADP = ATP / 2 * (-Q_adk + sqrt(u))
- u = Q_adk^2 + 4 * Q_adk * (ANP / ATP - 1)
- dAMP_dATP = -1 + Q_adk / 2 + -0.5 * sqrt(u) + Q_adk * ANP / (ATP * sqrt(u))
- AMP = ANP - (ATP + ADP)
- ATP_inh = ((1 + nATP * ATP / KI_ATP) / (1 + ATP / KI_ATP))^4
- V_pfk = Vmax_pfk * F6P / (F6P + Km_F6P_pfk) * ATP / (ATP + Km_ATP_pfk) * F26P / (F26P + Km_F26P_pfk) * ATP_inh * AMP_act
- V_pfk2 = Vmaxf_pfk2 * ATP / (ATP + Km_ATP_pfk2) * F6P / (F6P + Km_F6P_pfk2) * AMP_pfk2 - Vmaxr_pfk2 * F26P / (F26P + Km_F26P_pfk2)
- V_pk = Vmax_pk * GAP / (GAP + Km_GAP_pk) * ADP / (ADP + Km_ADP_pk) * ATP_inh
- AMP_act = ((1 + AMP / Ka_AMP) / (1 + nAMP * AMP / Ka_AMP))^4
- v_stim = stim * (v1_n + v2_n * (time - to) / t_n_stim * exp(-(time - to) * unitpulseSB / t_n_stim)) * unitpulseSB
- V_ATPase = Vmax_ATPase * ATP / (ATP + Km_ATP) * (1 + v_stim)
- V_lac = Vlac_0 * (1 + v_stim * K_LAC) - K_LAC_eff * LAC
- unitpulseSB = {1 if time >= to and time <= to + tend; otherwise 0}
- AMP_pfk2 = (AMP / Kamp_pfk2)^nh_amp / (1 + (AMP / Kamp_pfk2)^nh_amp)

Parameters
F6P = 0.2; F26P = 0.001; GAP = 0.0405; PYR = 0.1; LAC = 0.5; ATP = 2.402; PCr = 18.14; Vmax_hk = 2.5; Km_ATP_hk = 0.5; KI_F6P = 0.068; Vmax_pfk = 3.85; Km_ATP_pfk = 0.05
Km_F6P_pfk = 0.18; Km_F26P_pfk = 0.01; Vmaxf_pfk2 = 0; Vmaxr_pfk2 = 0; Km_ATP_pfk2 = 0.05; Km_F6P_pfk2 = 0.01; Km_F26P_pfk2 = 0.0001; Vmax_pk = 5; Km_ADP_pk = 0.005; Km_GAP_pk = 0.4; Vmax_op = 1; Km_ADP_op = 0.005
Km_PYR_op = 0.5; kf_ldh = 0; kr_ldh = 0; kf_ck = 3; kr_ck = 1.26; PCrtot = 20; Vmax_ATPase = 0.9355; Km_ATP = 0.5; Vlac_0 = 0.355; K_LAC_eff = 0.71; K_LAC = 0.641; nATP = 0.4
KI_ATP = 1; nAMP = 0.5; Ka_AMP = 0.05; stim = 1; to = 50; tend = 500; v1_n = 0.5; v2_n = 0; t_n_stim = 2; ANP = 2.51; Q_adk = 0.92; Kamp_pfk2 = 0.005
nh_amp = 2

This is Cloutier2009_EnergyMetabolism_ModelD (BioModels MODEL1006230095).

Publication: PMID 19828503

This a model from the article:
The control systems structures of energy metabolism.
Cloutier M, Wellstead P. J R Soc Interface 2010 Apr 6;7(45):651-65 19828503 ,
Abstract:
The biochemical regulation of energy metabolism (EM) allows cells to modulate their energetic output depending on available substrates and requirements. To this end, numerous biomolecular mechanisms exist that allow the sensing of the energetic state and corresponding adjustment of enzymatic reaction rates. This regulation is known to induce dynamic systems properties such as oscillations or perfect adaptation. Although the various mechanisms of energy regulation have been studied in detail from many angles at the experimental and theoretical levels, no framework is available for the systematic analysis of EM from a control systems perspective. In this study, we have used principles well known in control to clarify the basic system features that govern EM. The major result is a subdivision of the biomolecular mechanisms of energy regulation in terms of widely used engineering control mechanisms: proportional, integral, derivative control, and structures: feedback, cascade and feed-forward control. Evidence for each mechanism and structure is demonstrated and the implications for systems properties are shown through simulations. As the equivalence between biological systems and control components presented here is generic, it is also hypothesized that our work could eventually have an applicability that is much wider than the focus of the current study.
This model was taken from the CellML repository and automatically converted to SBML.
The original model was: Cloutier M, Wellstead P. (2009) - version=1.0
The original CellML model was created by:
Catherine Lloyd
The University of Auckland